Reaction class: C1b-C2b:*-*:C1b+C2b-C1b+C2b; C2b-C1b:*-*:C2b+C5a-C2b+C5a
KEGG reaction class RC01078 (atom-type changes at the reaction centre, the different atoms and the matched atoms)

## Substrate-product pairs
* 3-cis-Dodecenoyl-CoA / 2-trans-Dodecenoyl-CoA
* cis-Dec-3-enoyl-[acp] / trans-Dec-2-enoyl-[acp]
* trans,cis-Lauro-2,6-dienoyl-CoA / cis,cis-3,6-Dodecadienoyl-CoA
* 5-Carboxy-2-pentenoyl-CoA / 3,4-Didehydroadipyl-CoA

## Reactions
* 3-cis-Dodecenoyl-CoA <=> 2-trans-Dodecenoyl-CoA (R04100)
* cis,cis-3,6-Dodecadienoyl-CoA <=> trans,cis-Lauro-2,6-dienoyl-CoA (R04756)
* trans-Dec-2-enoyl-[acp] <=> cis-Dec-3-enoyl-[acp] (R07639)
* 3,4-Didehydroadipyl-CoA <=> 5-Carboxy-2-pentenoyl-CoA (R11769)

## Pathways
* Fatty acid biosynthesis (rn00061)
* Fatty acid degradation (rn00071)
* Benzoate degradation (rn00362)
* Microbial metabolism in diverse environments (rn01120)

## Orthologs
* 3-hydroxyacyl-[acyl-carrier protein] dehydratase / trans-2-decenoyl-[acyl-carrier protein] isomerase [EC:4.2.1.59 5.3.3.14] (K01716)
* 3-hydroxyacyl-CoA dehydrogenase / enoyl-CoA hydratase / 3-hydroxybutyryl-CoA epimerase / enoyl-CoA isomerase [EC:1.1.1.35 4.2.1.17 5.1.2.3 5.3.3.8] (K01825)
* enoyl-CoA hydratase / 3-hydroxyacyl-CoA dehydrogenase / 3,2-trans-enoyl-CoA isomerase [EC:4.2.1.17 1.1.1.35 5.3.3.8] (K07514)
* Delta3-Delta2-enoyl-CoA isomerase [EC:5.3.3.8] (K07517)
* Delta3-Delta2-enoyl-CoA isomerase [EC:5.3.3.8] (K13238)
* Delta3-Delta2-enoyl-CoA isomerase [EC:5.3.3.8] (K13239)
* trans-2-decenoyl-[acyl-carrier protein] isomerase [EC:5.3.3.14] (K18474)
* Delta3-Delta2-enoyl-CoA isomerase [EC:5.3.3.8] (K18880)
